Organism: Mus musculus
Source: CORUM
Purification: coimmunoprecipitation;  confocal microscopy
Reference: PMID 15897873

Subunits (2):
- Muc1 (mucin 1, transmembrane): Mucin-1
- Csk (c-src tyrosine kinase): Tyrosine-protein kinase CSK 

Complex: c-Src-Muc1 complex
The authors use MMTV-PyV MT (MMTV-driven polyoma middle T-antigen transgenic mice) as model to characterize the effect of Muc1 expression on c-Src signaling. Muc1 and c-Src colocalize in the MT tumors mainly at the apical membrane.
Functions: signaling; plasma membrane
